0-importe aa iso in Piscirickettsia salmonis
Subsystem of Fuentealb2016 - Genome-scale metabolic reconstruction (iPF215) of Piscirickettsia salmonis LF-89 (BioModels MODEL1610250000), a genome-scale metabolic model of Piscirickettsia salmonis. It holds 1 reaction.

1. L-Isoleucine-ABC transport, EC 3.6.3.22
   H2O (cpd00001_c0_c) + ATP + L-Isoleucine -> H+ (cpd00067_c0_c) + ADP (cpd00008_c0_c) + L-Isoleucine (cpd00322_c0_c) + Phosphate (cpd00009_c0_c)  (cytoplasm)